L-histidine degradation into L-glutamate in Pseudomonas paraeruginosa (strain DSM 24068 / PA7) (Pseudomonas aeruginosa (strain PA7))

Class: Amino-acid degradation

Sub-pathway: N-formimidoyl-L-glutamate from L-histidine
Step 2 of 3: Urocanate hydratase, gene hutU (PSPA7_5833), UniProt A6VDL7, EC 4.2.1.49
  4-imidazolone-5-propanoate = trans-urocanate + H2O [RHEA:13101]
  Cofactors: NAD(+)
  Location: Cytoplasm
  Function: Catalyzes the conversion of urocanate to 4-imidazolone-5-propionate.
  Evidence for the pathway: by sequence model
Step 3 of 3: Imidazolonepropionase, gene hutI (PSPA7_5826), UniProt A6VDL0, EC 3.5.2.7
  4-imidazolone-5-propanoate + H2O = N-formimidoyl-L-glutamate [RHEA:23660]
  Cofactors: Zn(2+), Fe(3+)
  Location: Cytoplasm
  Function: Catalyzes the hydrolytic cleavage of the carbon-nitrogen bond in imidazolone-5-propanoate to yield N-formimidoyl-L-glutamate. It is the third step in the universal histidine degradation pathway.
  Evidence for the pathway: by sequence model

Sub-pathway: L-glutamate from N-formimidoyl-L-glutamate (hydrolase route)
Step 1 of 1: Formimidoylglutamase, gene PSPA7_1954, UniProt A6V2Q0, EC 3.5.3.8
  N-formimidoyl-L-glutamate + H2O = formamide + L-glutamate [RHEA:22492]
  Cofactors: Mn(2+)
  Evidence for the pathway: by sequence model
